(+)-isopimara-8,15-diene (cpd24069) in ModelSEED biochemistry

formula C20H32, charge 0, mass 272.0; SMILES C=C[C@]1(C)C=C2CC[C@H]3C(C)(C)CCC[C@]3(C)[C@H]2CC1; InChIKey XDSYKASBVOZOAG-QGZVKYPTSA-N

Synonyms: (-)-8(14),15-isopimaradiene; (-)-isopimara-8(14),15-diene; (-)-sandaracopimaradiene; (13alpha)-pimara-8(14),15-diene; (4aS,4bS,7R,10aS)-1,1,4a,7-tetramethyl-7-vinyl-1,2,3,4,4a,4b,5,6,7,9,10,10a-dodecahydrophenanthrene; isopimara-8(14),15-diene; isopimara-8(14)15-diene; sandaracopimaradiene

MetaCyc CPD-13869; ChEBI 63708

Formed in:
- Copalyl diphosphate => PPi + (+)-isopimara-8,15-diene (rxn23196, EC 4.2.3.-)
- syn-Copalyl diphosphate => PPi + (+)-isopimara-8,15-diene (rxn50046)